# PLAT-PLG-THBS1 complex

Organism: Homo sapiens
Source: CORUM
Cell line: platelets
Purification: affinity chromatography technology; enzyme linked immunosorbent assay
Reference: PMID 3160707

The affinity of t-PA (PLAT) for plasminogen (PLG) increases in the presence of surface-associated TSP. This complex may thus play an important role in effecting proteolytic events in nonfibrin-containing microenvironments. (PMID:2961063) Since the authors did not specify TSP, we used isoform THBS1.

Subunits (3):
- PLAT (plasminogen activator, tissue type): Tissue-type plasminogen activator; 1 copies
- PLG (plasminogen): Plasminogen; 3 copies
- THBS1 (thrombospondin 1): Thrombospondin-1

Synonyms: TPA-PLG-TSP complex
Functions: positive regulation of plasminogen activation
Drugs: TPA (PLAT) forms a specific high affinity ternary complex with PLG immobilized on TSP. Like the fibrin-associated complexes the PLAT-PLG-THBS1 complex is inhibited by EACA (aminocaproic acid). (PMID: 3160707)
